Organism: Homo sapiens

Regulation collected from pathway and interaction resources:
SRC (Proto-oncogene tyrosine-protein kinase Src) acts on [this gene product] [PhosphoPoint, SPIKE; PMID 16713569]
FOXP3 (Forkhead box protein P3) regulates transcription of [this gene product] [HTRIdb; PMID 20554955]
hsa-miR-301b-5p targets the mRNA of [this gene product] [miRTarBase; PMID 32737801]
Small molecules without a cited paper, each acts on [this gene product]: 49803313 [CancerDrugsDB]
Binding partners, no direction known: DMD [HINT, HPRD, IntAct, Lit-BM-17, SPIKE; PMID 10767429, 16448387, 33961781, 9356463, 9701558, 16713569]; DRP2 [HPRD, Lit-BM-17, SPIKE; PMID 10767429, 16713569]; DTNBP1 [HINT, HPRD, SPIKE; PMID 16448387, 33961781, 11316798, 16713569]; GFI1B [HPRD, SPIKE; PMID 16713569]; KCNJ12 [HPRD, SPIKE; PMID 15024025, 16713569]; SNTA1 [HINT, HPRD, SPIKE; PMID 10747910, 9356463, 11069112, 12206805, 16713569]; SNTB1 [HPRD, SPIKE; PMID 10545507, 11069112, 7844150, 16713569]; SNTB2 [HPRD, SPIKE; PMID 12206805, 16713569]; SNTG1 [HINT, HPRD; PMID 10747910, 33961781]; SNTG2 [HINT, HPRD; PMID 10747910, 33961781]; SYNM [HPRD, Lit-BM-17, SPIKE; PMID 11353857, 16713569]; UTRN [BioGRID, HINT, HPRD, Lit-BM-17, SPIKE; PMID 9701558, 10767429, 35271311, 16713569]

Intercellular roles and location: extracellular, intracellular, plasma membrane

Target: DTNA
Identifier: Q9Y4J8
Protein name: Dystrobrevin alpha